A drug group

Class:
Antifungal

This drug group is 5-Nitrofuran antifungal.
KEGG drug group DG01555

Members:
D01050  Nifuratel (USAN)
D05163  Nifurmerone (USAN/INN)
